oxidized [NADH--hemoprotein reductase] (cpd42796) in ModelSEED biochemistry

Formed in:
- O2 + Guaiacol + reduced [NADH--hemoprotein reductase] <=> H2O + Formaldehyde + H+ + Catechol + oxidized [NADH--hemoprotein reductase] (rxn54286)
- O2 + Anisole + reduced [NADH--hemoprotein reductase] <=> H2O + Formaldehyde + H+ + Phenol + oxidized [NADH--hemoprotein reductase] (rxn54287)
- O2 + 3-methoxycatechol + reduced [NADH--hemoprotein reductase] <=> H2O + Formaldehyde + H+ + Pyrogallol + oxidized [NADH--hemoprotein reductase] (rxn54288)
- O2 + guaethol + reduced [NADH--hemoprotein reductase] <=> H2O + H+ + Acetaldehyde + Catechol + oxidized [NADH--hemoprotein reductase] (rxn54289)
- O2 + 2-methylanisole + reduced [NADH--hemoprotein reductase] <=> H2O + Formaldehyde + H+ + o-Cresol + oxidized [NADH--hemoprotein reductase] (rxn54290)